Pathway: 5-phospho-alpha-D-ribose 1-diphosphate biosynthesis
Organism: Bacillus caldolyticus

Class: Metabolic intermediate biosynthesis

Sub-pathway: 5-phospho-alpha-D-ribose 1-diphosphate from D-ribose 5-phosphate (route I)
Step 1 of 1: Ribose-phosphate pyrophosphokinase, gene prs, UniProt P42816, EC 2.7.6.1
  D-ribose 5-phosphate + ATP = 5-phospho-alpha-D-ribose 1-diphosphate + AMP + H(+) [RHEA:15609]
  Cofactors: Mg(2+)
  Location: Cytoplasm
  Function: Involved in the biosynthesis of the central metabolite phospho-alpha-D-ribosyl-1-pyrophosphate (PRPP) via the transfer of pyrophosphoryl group from ATP to 1-hydroxyl of ribose-5-phosphate (Rib-5-P).
  Evidence for the pathway: by sequence model
